3-formamidosalicyl-[AntG acyl-carrier protein] (cpd48461) in ModelSEED biochemistry

formula C22H31N4O11PR2S, charge 0; SMILES *[NH2+][C@@H](COP(=O)([O-])OCC(C)(C)[C@@H](O)C(=O)NCCC(=O)NCCSC(=O)c1cccc(NC=O)c1O)C(*)=O

MetaCyc 3-Formamidosalicyl-AntG

Formed in:
- FORMYL-THF-GLU-N + 3-aminosalicyl-[AntG acyl-carrier protein] <=> THF-GLU-N + 3-formamidosalicyl-[AntG acyl-carrier protein] (rxn60323)
Consumed in:
- 3-formamidosalicyl-[AntG acyl-carrier protein] + an L-threonyl-[AntC non-ribosomal peptide synthase] <=> H+ + a holo [AntG acyl-carrier protein] + antimycin intermediate 1-[AntC non-ribosomal peptide synthase] (rxn58133)